Curated chemical-gene interactions, Comparative Toxicogenomics Database
Organism: organism not stated

The compound results in increased activity of protein:
- CASP3 (PMID 20026015)

The compound results in decreased susceptibility to protein:
- VEGFA (PMID 20026015)

Compound: friedelin (MeSH C060796)
